Mir302c (MGI:MGI:3619327)
GO-CAM causal activity model. Organism: Mus musculus.

Annotated activities:
- Mir302c acts causally upstream of or within cellular response to leukemia inhibitory factor [PMID 20439489]
- Mir302c acts causally upstream of or within lung development [PMID 21350014]